Biochemical and structural similarity network displaying metabolic differences between SAT and VAT
Metabolomics and transcriptomics identify pathway differences between visceral and subcutaneous adipose tissue in colorectal cancer patients: the ColoCare study. David B Liesenfeld, et al. Am J Clin Nutr. 2015 Aug;102(2):433-443. PMC4515859, F1

Biochemical and structural similarity network displaying metabolic differences between SAT and VAT. Network nodes representing metabolites (shape displaying the biochemical domain) are connected based on biochemical (precursor to product, blue lines) or structural similarity (Tanimoto > 0.07, gray lines) or complex lipid class–specific relations (gray lines). The direction of the metabolic differences in VAT relative to SAT tissue (green, lower in VAT; red, higher in VAT, gray; inconclusive or FDR-adjusted P ≥ 0.05) is defined based on the number of matched samples (≥30) displaying the trend. The multivariate importance of the metabolomic differences for discriminating between VAT and SAT tissues is displayed based on the color brightness, which encodes the quartile for the partial least squares discriminant analysis VIP, with thick black borders displaying species with the top 5% VIP values. Node size is proportional to the number of higher/lower pairs (30 times out of 59 pairs lower/higher = small size, 59 times or 0 times higher/lower = big size). Cer, ceramide; DG, diacylglycerol; FDR, false discovery rate; MG, monoacylglycerol; PC, phosphatidylcholine; PE, phosphatidylethanolamine; SAT, subcutaneous adipose tissue; SM, sphingomyelin; TG, triacylglycerol; VAT, visceral adipose tissue; VIP, variable importance in projection.
